Possible Homo sapiens genes, matched automatically to the figure's text: FURIN, PCSK5, SGCG, CSHL1

Caption: Overview of the Notch transduction pathway. (A) A newly produced Notch molecule undergoes a first cleavage by PC5/furin and then attaches to the cell membrane as a transmembrane receptor. (B) The Notch transmembrane receptor binds to a ligand at the surface of a neighbor cell. (C) Pulling forces originated in both cells expose the Negative Regulatory Region (NRR) of the receptor, hence enabling a cleavage by ADAM. (D) Afterward, the receptor undergoes two successive cleavages by γ-secretase, thus leading to the release the Notch Intracellular Domain (NICD) in the cytoplasm. (E) NICD is transported to the cell nucleus. (F) NICD transcriptionally regulates several target genes in cooperation with other co-activators such as CSL and Mastermind (Mam).
Paper: Understanding the Principles of Pattern Formation Driven by Notch Signaling by Integrating Experiments and Theoretical Models. Federico Bocci, et al. Front Physiol. 2020;11:929. PMC7411240, F1
Pathway figure: Notch transduction pathway
